Caption: Synthetic pathways of neutral lipids. Triglycerides (TG) are synthesized from one glycerol 3-phophate and three fatty acids. The monoglyceride (MG)-pathway is an alternative TG synthetic pathway in the small intestine, which is not detailed in this figure. Phosphatidic acid (PA) is formed from glycerol 3-phophate by the addition of two acyl chains, and it is subsequently dephosphorylated by lipin to form diglycerides (DG), to which diacylglycerol acyltransferase (DGAT) finally adds a third acyl chain to generate TG. Free cholesterol (FC) is synthesized de novo or from acetyl-CoA, or it is derived from extracellular lipoproteins. CE is formed by acylation of FC by acyl-CoA cholesterol acyltransferase (ACAT). These neutral lipids are sources of LDs, and the TG and CE synthetic enzymes DGAT and ACAT are localized in the ER. Neutral lipids accumulate in LDs and they are hydrolyzed for ATP synthesis or steroid hormone synthesis in the mitochondria
Paper: Perilipins: a diversity of intracellular lipid droplet proteins. Hiroyuki Itabe, et al. Lipids Health Dis. 2017;16:83. PMC5410086, F1
Pathway figure: Synthetic pathways of neutral lipids
